Caption: MAPK cascade and pathway components in mammalian cells. Adapted from and .
Paper: Genome-wide genetic analyses highlight mitogen-activated protein kinase (MAPK) signaling in the pathogenesis of endometriosis. Outi Uimari, et al. Hum Reprod. 2017 Apr;32(4):780-793. PMC5400041, Figure 3
Pathway figure: MAPK cascade and pathway components in mammalian cells
